# PilR regulon

Organism: Geobacter sulfurreducens PCA
Source: CollecTF

Activated targets (1):
- GSU1496: site GGCAAAATTTGGCATG at NC_002939.5:1642064-1642079, Luciferase reporter assay, Regular expression search, PMID 20708667

Regulator gene: Q74D24
